Organism: Bos taurus
Type: enzyme
EC: 1.2.3.1, 1.2.3.9, 1.17.3.-, 1.2.3.8
General function: Nucleotide transport and metabolism
Specific function: An aldehyde + H(2)O + O(2) = a carboxylic acid + H(2)O(2)

Associated metabolites:
Iron; NAD; Acetaldehyde; FAD; Molybdenum; NADH; Molybdopterin

Protein: Aldehyde oxidase (gene AOX1, UniProt P48034, BMDBP00677)